Reaction catalysed:
- geranylgeranyl diphosphate + H2O = cyclooctat-9-en-7-ol + diphosphate
Rhea reactions: geranylgeranyl diphosphate + H2O = cyclooctat-9-en-7-ol + diphosphate (RHEA:41628)
Cofactors recorded on its proteins: Mg(2+) (1)

Swiss-Prot proteins (1 in 1 organisms):
- Streptomyces melanosporofaciens: CotB2 (C9K1X5)

This is EC 4.2.3.146, cyclooctat-9-en-7-ol synthase.
Class: Lyases (EC 4.-.-.-) > Carbon-oxygen lyases (EC 4.2.-.-) > Acting on phosphates (EC 4.2.3.-)
Comments:
- Isolated from the bacterium Streptomyces melanosporofaciens, where it is part of the biosynthesis of cyclooctatin, a potent inhibitor of lysophospholipase.
